# KEGG_SULFUR_METABOLISM

Organism: Arabidopsis thaliana
Source: PlantGSEA

Sulfur metabolism

NA

Genes (20):
- APK (APS kinase)
- APK3 (adenosine-5'-phosphosulfate (APS) kinase 3)
- APK4 (adenosine-5'-phosphosulfate (APS) kinase 4)
- APS3 (Pseudouridine synthase/archaeosine transglycosylase-like family protein)
- APS4 (Pseudouridine synthase/archaeosine transglycosylase-like family protein)
- AT1G55880 (Pyridoxal-5'-phosphate-dependent enzyme family protein)
- CBL (cystathionine beta-lyase)
- CS26 (cysteine synthase 26)
- CYSC1 (cysteine synthase C1)
- CYSD1 (cysteine synthase D1)
- DES1 (L-cysteine desulfhydrase 1)
- MTO1 (Pyridoxal phosphate (PLP)-dependent transferases superfamily protein)
- OASA1 (O-acetylserine (thiol) lyase (OAS-TL) isoform A1)
- OASA2 (O-acetylserine (thiol) lyase (OAS-TL) isoform A2)
- OASB (O-acetylserine (thiol) lyase B)
- OASC (O-acetylserine (thiol) lyase isoform C)
- SAL1 (SAL1 phosphatase-like protein)
- SERAT1;1 (serine acetyltransferase 1;1)
- SERAT2;1 (serine acetyltransferase 2;1)
- SIR (sulfite reductase)

Authors: Liming Lai and Xijin Ge
Collection: KEGG
